bid (ZFIN:ZDB-GENE-070117-2339)
Organism: Danio rerio
Type: Gene Ontology causal activity model

Annotated activities:
- ZDB-GENE-070117-2339 acts causally upstream of or within midbrain development [mutant phenotype: PMID 9007241]